Riboflavin biosynthesis in Albidiferax ferrireducens (strain ATCC BAA-621 / DSM 15236 / T118) (Rhodoferax ferrireducens)

Class: Cofactor biosynthesis

Sub-pathway: riboflavin from 2-hydroxy-3-oxobutyl phosphate and 5-amino-6-(D-ribitylamino)uracil
Step 1 of 2: 6,7-dimethyl-8-ribityllumazine synthase, gene ribH (Rfer_2669), UniProt Q21V18, EC 2.5.1.78
  (2S)-2-hydroxy-3-oxobutyl phosphate + 5-amino-6-(D-ribitylamino)uracil = 6,7-dimethyl-8-(1-D-ribityl)lumazine + phosphate + 2 H2O + H(+) [RHEA:26152]
  Function: Catalyzes the formation of 6,7-dimethyl-8-ribityllumazine by condensation of 5-amino-6-(D-ribitylamino)uracil with 3,4-dihydroxy-2-butanone 4-phosphate. This is the penultimate step in the biosynthesis of riboflavin.
  Evidence for the pathway: by sequence model
